# RNF146
Organism: Homo sapiens
Identifier: Q9NTX7
Protein name: E3 ubiquitin-protein ligase RNF146

Regulation collected from pathway and interaction resources:
RNF146 (E3 ubiquitin-protein ligase RNF146) inhibits RNF146 [HINT, SIGNOR; PMID 21799911, 21825151, 22267412, 25327252]
BIRC6+RPS27A complex activates RNF146 [SIGNOR; PMID 34199813]
BIRC6+UBA52 complex activates RNF146 [SIGNOR; PMID 34199813]
BIRC6+UBB complex activates RNF146 [SIGNOR; PMID 34199813]
BIRC6+UBC complex activates RNF146 [SIGNOR; PMID 34199813]
RPS27A+UBE2A complex activates RNF146 [SIGNOR; PMID 34199813]
RPS27A+UBE2B complex activates RNF146 [SIGNOR; PMID 34199813]
RPS27A+UBE2C complex activates RNF146 [SIGNOR; PMID 34199813]
RPS27A+UBE2D1 complex activates RNF146 [SIGNOR; PMID 34199813]
RPS27A+UBE2D2 complex activates RNF146 [SIGNOR; PMID 34199813]
RPS27A+UBE2D3 complex activates RNF146 [SIGNOR; PMID 34199813]
RPS27A+UBE2D4 complex activates RNF146 [SIGNOR; PMID 34199813]
RPS27A+UBE2E1 complex activates RNF146 [SIGNOR; PMID 34199813]
RPS27A+UBE2E2 complex activates RNF146 [SIGNOR; PMID 34199813]
RPS27A+UBE2E3 complex activates RNF146 [SIGNOR; PMID 34199813]
RPS27A+UBE2G1 complex activates RNF146 [SIGNOR; PMID 34199813]
RPS27A+UBE2G2 complex activates RNF146 [SIGNOR; PMID 34199813]
RPS27A+UBE2H complex activates RNF146 [SIGNOR; PMID 34199813]
RPS27A+UBE2I complex activates RNF146 [SIGNOR; PMID 34199813]
RPS27A+UBE2J1 complex activates RNF146 [SIGNOR; PMID 34199813]
RPS27A+UBE2J2 complex activates RNF146 [SIGNOR; PMID 34199813]
RPS27A+UBE2K complex activates RNF146 [SIGNOR; PMID 34199813]
RPS27A+UBE2L3 complex activates RNF146 [SIGNOR; PMID 34199813]
RPS27A+UBE2L5 complex activates RNF146 [SIGNOR; PMID 34199813]
RPS27A+UBE2L6 complex activates RNF146 [SIGNOR; PMID 34199813]
RPS27A+UBE2M complex activates RNF146 [SIGNOR; PMID 34199813]
RPS27A+UBE2N complex activates RNF146 [SIGNOR; PMID 34199813]
RPS27A+UBE2NL complex activates RNF146 [SIGNOR; PMID 34199813]
RPS27A+UBE2Q1 complex activates RNF146 [SIGNOR; PMID 34199813]
RPS27A+UBE2Q2 complex activates RNF146 [SIGNOR; PMID 34199813]
RPS27A+UBE2R2 complex activates RNF146 [SIGNOR; PMID 34199813]
RPS27A+UBE2S complex activates RNF146 [SIGNOR; PMID 34199813]
RPS27A+UBE2T complex activates RNF146 [SIGNOR; PMID 34199813]
RPS27A+UBE2U complex activates RNF146 [SIGNOR; PMID 34199813]
RPS27A+UBE2V1 complex activates RNF146 [SIGNOR; PMID 34199813]
RPS27A+UBE2V2 complex activates RNF146 [SIGNOR; PMID 34199813]
RPS27A+UBE2W complex activates RNF146 [SIGNOR; PMID 34199813]
RPS27A+UBE2Z complex activates RNF146 [SIGNOR; PMID 34199813]
TGFBR1 (TGF-beta receptor type-1) acts on RNF146 [HPRD, PhosphoPoint; PMID 15761153]
UBA52+UBE2A complex activates RNF146 [SIGNOR; PMID 34199813]
UBA52+UBE2B complex activates RNF146 [SIGNOR; PMID 34199813]
UBA52+UBE2C complex activates RNF146 [SIGNOR; PMID 34199813]
UBA52+UBE2D1 complex activates RNF146 [SIGNOR; PMID 34199813]
UBA52+UBE2D2 complex activates RNF146 [SIGNOR; PMID 34199813]
UBA52+UBE2D3 complex activates RNF146 [SIGNOR; PMID 34199813]
UBA52+UBE2D4 complex activates RNF146 [SIGNOR; PMID 34199813]
UBA52+UBE2E1 complex activates RNF146 [SIGNOR; PMID 34199813]
UBA52+UBE2E2 complex activates RNF146 [SIGNOR; PMID 34199813]
UBA52+UBE2E3 complex activates RNF146 [SIGNOR; PMID 34199813]
UBA52+UBE2G1 complex activates RNF146 [SIGNOR; PMID 34199813]
UBA52+UBE2G2 complex activates RNF146 [SIGNOR; PMID 34199813]
UBA52+UBE2H complex activates RNF146 [SIGNOR; PMID 34199813]
UBA52+UBE2I complex activates RNF146 [SIGNOR; PMID 34199813]
UBA52+UBE2J1 complex activates RNF146 [SIGNOR; PMID 34199813]
UBA52+UBE2J2 complex activates RNF146 [SIGNOR; PMID 34199813]
UBA52+UBE2K complex activates RNF146 [SIGNOR; PMID 34199813]
UBA52+UBE2L3 complex activates RNF146 [SIGNOR; PMID 34199813]
UBA52+UBE2L5 complex activates RNF146 [SIGNOR; PMID 34199813]
UBA52+UBE2L6 complex activates RNF146 [SIGNOR; PMID 34199813]
UBA52+UBE2M complex activates RNF146 [SIGNOR; PMID 34199813]
UBA52+UBE2N complex activates RNF146 [SIGNOR; PMID 34199813]
UBA52+UBE2NL complex activates RNF146 [SIGNOR; PMID 34199813]
UBA52+UBE2Q1 complex activates RNF146 [SIGNOR; PMID 34199813]
UBA52+UBE2Q2 complex activates RNF146 [SIGNOR; PMID 34199813]
UBA52+UBE2R2 complex activates RNF146 [SIGNOR; PMID 34199813]
UBA52+UBE2S complex activates RNF146 [SIGNOR; PMID 34199813]
UBA52+UBE2T complex activates RNF146 [SIGNOR; PMID 34199813]
UBA52+UBE2U complex activates RNF146 [SIGNOR; PMID 34199813]
UBA52+UBE2V1 complex activates RNF146 [SIGNOR; PMID 34199813]
UBA52+UBE2V2 complex activates RNF146 [SIGNOR; PMID 34199813]
UBA52+UBE2W complex activates RNF146 [SIGNOR; PMID 34199813]
UBA52+UBE2Z complex activates RNF146 [SIGNOR; PMID 34199813]
UBB+UBE2A complex activates RNF146 [SIGNOR; PMID 34199813]
UBB+UBE2B complex activates RNF146 [SIGNOR; PMID 34199813]
UBB+UBE2C complex activates RNF146 [SIGNOR; PMID 34199813]
UBB+UBE2D1 complex activates RNF146 [SIGNOR; PMID 34199813]
UBB+UBE2D2 complex activates RNF146 [SIGNOR; PMID 34199813]
UBB+UBE2D3 complex activates RNF146 [SIGNOR; PMID 34199813]
UBB+UBE2D4 complex activates RNF146 [SIGNOR; PMID 34199813]
UBB+UBE2E1 complex activates RNF146 [SIGNOR; PMID 34199813]
UBB+UBE2E2 complex activates RNF146 [SIGNOR; PMID 34199813]
UBB+UBE2E3 complex activates RNF146 [SIGNOR; PMID 34199813]
UBB+UBE2G1 complex activates RNF146 [SIGNOR; PMID 34199813]
UBB+UBE2G2 complex activates RNF146 [SIGNOR; PMID 34199813]
UBB+UBE2H complex activates RNF146 [SIGNOR; PMID 34199813]
UBB+UBE2I complex activates RNF146 [SIGNOR; PMID 34199813]
UBB+UBE2J1 complex activates RNF146 [SIGNOR; PMID 34199813]
UBB+UBE2J2 complex activates RNF146 [SIGNOR; PMID 34199813]
UBB+UBE2K complex activates RNF146 [SIGNOR; PMID 34199813]
UBB+UBE2L3 complex activates RNF146 [SIGNOR; PMID 34199813]
UBB+UBE2L5 complex activates RNF146 [SIGNOR; PMID 34199813]
UBB+UBE2L6 complex activates RNF146 [SIGNOR; PMID 34199813]
UBB+UBE2M complex activates RNF146 [SIGNOR; PMID 34199813]
UBB+UBE2N complex activates RNF146 [SIGNOR; PMID 34199813]
UBB+UBE2NL complex activates RNF146 [SIGNOR; PMID 34199813]
UBB+UBE2Q1 complex activates RNF146 [SIGNOR; PMID 34199813]
UBB+UBE2Q2 complex activates RNF146 [SIGNOR; PMID 34199813]
UBB+UBE2R2 complex activates RNF146 [SIGNOR; PMID 34199813]
UBB+UBE2S complex activates RNF146 [SIGNOR; PMID 34199813]
UBB+UBE2T complex activates RNF146 [SIGNOR; PMID 34199813]
UBB+UBE2U complex activates RNF146 [SIGNOR; PMID 34199813]
UBB+UBE2V1 complex activates RNF146 [SIGNOR; PMID 34199813]
UBB+UBE2V2 complex activates RNF146 [SIGNOR; PMID 34199813]
UBB+UBE2W complex activates RNF146 [SIGNOR; PMID 34199813]
UBB+UBE2Z complex activates RNF146 [SIGNOR; PMID 34199813]
UBC+UBE2A complex activates RNF146 [SIGNOR; PMID 34199813]
UBC+UBE2B complex activates RNF146 [SIGNOR; PMID 34199813]
UBC+UBE2C complex activates RNF146 [SIGNOR; PMID 34199813]
UBC+UBE2D1 complex activates RNF146 [SIGNOR; PMID 34199813]
UBC+UBE2D2 complex activates RNF146 [SIGNOR; PMID 34199813]
UBC+UBE2D3 complex activates RNF146 [SIGNOR; PMID 34199813]
UBC+UBE2D4 complex activates RNF146 [SIGNOR; PMID 34199813]
UBC+UBE2E1 complex activates RNF146 [SIGNOR; PMID 34199813]
UBC+UBE2E2 complex activates RNF146 [SIGNOR; PMID 34199813]
UBC+UBE2E3 complex activates RNF146 [SIGNOR; PMID 34199813]
UBC+UBE2G1 complex activates RNF146 [SIGNOR; PMID 34199813]
UBC+UBE2G2 complex activates RNF146 [SIGNOR; PMID 34199813]
UBC+UBE2H complex activates RNF146 [SIGNOR; PMID 34199813]
UBC+UBE2I complex activates RNF146 [SIGNOR; PMID 34199813]
UBC+UBE2J1 complex activates RNF146 [SIGNOR; PMID 34199813]
UBC+UBE2J2 complex activates RNF146 [SIGNOR; PMID 34199813]
UBC+UBE2K complex activates RNF146 [SIGNOR; PMID 34199813]
UBC+UBE2L3 complex activates RNF146 [SIGNOR; PMID 34199813]
UBC+UBE2L5 complex activates RNF146 [SIGNOR; PMID 34199813]
UBC+UBE2L6 complex activates RNF146 [SIGNOR; PMID 34199813]
UBC+UBE2M complex activates RNF146 [SIGNOR; PMID 34199813]
UBC+UBE2N complex activates RNF146 [SIGNOR; PMID 34199813]
UBC+UBE2NL complex activates RNF146 [SIGNOR; PMID 34199813]
UBC+UBE2Q1 complex activates RNF146 [SIGNOR; PMID 34199813]
UBC+UBE2Q2 complex activates RNF146 [SIGNOR; PMID 34199813]
UBC+UBE2R2 complex activates RNF146 [SIGNOR; PMID 34199813]
UBC+UBE2S complex activates RNF146 [SIGNOR; PMID 34199813]
UBC+UBE2T complex activates RNF146 [SIGNOR; PMID 34199813]
UBC+UBE2U complex activates RNF146 [SIGNOR; PMID 34199813]
UBC+UBE2V1 complex activates RNF146 [SIGNOR; PMID 34199813]
UBC+UBE2V2 complex activates RNF146 [SIGNOR; PMID 34199813]
UBC+UBE2W complex activates RNF146 [SIGNOR; PMID 34199813]
UBC+UBE2Z complex activates RNF146 [SIGNOR; PMID 34199813]
AR (Androgen receptor) regulates transcription of RNF146 [HTRIdb; PMID 20610535]
FOXP3 (Forkhead box protein P3) regulates transcription of RNF146 [HTRIdb; PMID 20554955]
hsa-miR-3133 targets the mRNA of RNF146 [miRTarBase; PMID 37555915]
Binding partners, no direction known: KASH5 [HuRI, IntAct; PMID 27107012, 32296183]; PARP1 [HINT, IntAct; PMID 21799911, 21825151, 35271311]; PFN2 [HPRD, SPIKE; PMID 16169070]; UBE2D3 [HINT, Lit-BM-17; PMID 21825151, 25327252]

Intercellular roles and location: intracellular